L-lysine degradation via saccharopine pathway in Buchnera aphidicola subsp. Baizongia pistaciae (strain Bp)

Class: Amino-acid degradation

Sub-pathway: glutaryl-CoA from L-lysine
Step 6 of 6: Dihydrolipoyllysine-residue succinyltransferase component of 2-oxoglutarate dehydrogenase complex, gene sucB (bbp_281), UniProt Q89AJ6, EC 2.3.1.61
  N(6)-[(R)-dihydrolipoyl]-L-lysyl-[protein] + succinyl-CoA = N(6)-[(R)-S(8)-succinyldihydrolipoyl]-L-lysyl-[protein] + CoA [RHEA:15213]
  Cofactors: (R)-lipoate
  Function: E2 component of the 2-oxoglutarate dehydrogenase (OGDH) complex which catalyzes the second step in the conversion of 2-oxoglutarate to succinyl-CoA and CO(2).
